EC 2.7.7.B18: glucose-1-phosphate cytidylyltransferase (BRENDA)
Reaction: dCTP + alpha-D-glucose 1-phosphate = diphosphate + dCDP-alpha-D-glucose
Class: Transferases > Transferring phosphorus-containing groups > Nucleotidyltransferases
Synonyms: ST0452

Protein:
- STK_04520 (Q975F9); Sulfurisphaera tokodaii, Sulfurisphaera tokodaii 7, Sulfurisphaera tokodaii DSM 16993 [Zhang 2005a, Zhang 2005b]

Substrates and products:
- dCTP + alpha-D-glucose 1-phosphate -> diphosphate + dCDP-alpha-D-glucose (maximal velocity of the reverse reaction is 11.4fold of the maximal velocity of the forward reaction. The multifunctional enzyme also shows activity with UTP + alpha-D-glucose 1-phosphate (EC 2.7.7.9, UTP-glucose-1-phosphate uridylyltransferase), UTP + N-acetylglucosamine 1-phosphate (EC 2.7.7.23, UDP-N-acetylglucosamine diphosphorylase), dTTP + alpha-D-glucose 1-phosphate (EC 2.7.7.24, glucose-1-phosphate thymidylyltransferase), dTTP + N-acetyl-alpha-D-glucosamine 1-phosphate (N-acetylglucosamine 1-phosphate thymidylyltransferase), dGTP + alpha-D-glucose 1-phosphate (glucose-1-phosphate guanylyltransferase), dATP + alpha-D-glucose 1-phosphate (glucose-1-phosphate adenylyltransferase). No activity with: alpha-D-glucose 1-phosphate + dATP, alpha-D-glucose 1-phosphate + dCTP, alpha-D-glucose 1-phosphate + dGTP, UTP + alpha-D-mannose1-phosphate, UTP + alpha-D-galactose 1-phosphate, UTP + alpha-D-glucosamine 1-phosphate); Sulfurisphaera tokodaii, Sulfurisphaera tokodaii 7 [Zhang 2005a]
- dGTP + alpha-D-glucose 1-phosphate -> diphosphate + dGDP-alpha-D-glucose (activity is 47% compared to the activity with dTTP, cf. EC 2.7.7.24); Sulfurisphaera tokodaii [Zhang 2005b]

Specific activity:
- 1.46 µmol/min/mg (pH 7.5, 80°C, substrates: dCTP + alpha-D-glucose 1-phosphate); Sulfurisphaera tokodaii [Zhang 2005a]

pH optimum:
- 7.5 (assay at); Sulfurisphaera tokodaii [Zhang 2005a]
- 8.5; Sulfurisphaera tokodaii [Zhang 2005b]

pH range:
- 6-10 (pH 6.0: about 50% of maximal activity, pH 10.0: about 60% of maximal activity); Sulfurisphaera tokodaii [Zhang 2005b]

Temperature optimum:
- 80 °C (assay at); Sulfurisphaera tokodaii [Zhang 2005a]
- 95 °C; Sulfurisphaera tokodaii [Zhang 2005b]

Temperature range:
- 70-100 °C (70°C: about 40% of maximal activity, 100°C: about 80% of maximal activity); Sulfurisphaera tokodaii [Zhang 2005b]

Thermal stability:
- 80 °C (half-life: 180 min); Sulfurisphaera tokodaii [Zhang 2005b]
- 95 °C (half-life: 60 min); Sulfurisphaera tokodaii [Zhang 2005b]

Cloning:
- expression in Escherichia coli BL21-Codon Plus (DE3)-RIL cells; Sulfurisphaera tokodaii [Zhang 2005b]
- expression in Escherichia coli, wild-type and truncated enzyme form lacking the 170-residues C-terminal domain; Sulfurisphaera tokodaii [Zhang 2005a]

Names used:
- ST0452; Sulfurisphaera tokodaii [Zhang 2005b]
- ST0452 (locus name); Sulfurisphaera tokodaii [Zhang 2005a]

References:
[Zhang 2005a] Zhang, Z.; Tsujimura, M.; Akutsu, J.; Sasaki, M.; Tajima, H.; Kawarabayasi, Y. Identification of an extremely thermostable enzyme with dual sugar-1-phosphate nucleotidylyltransferase activities from an acidothermophilic archaeon, Sulfolobus tokodaii strain 7 (2005), J. Biol. Chem., 280, 9698-9705.
[Zhang 2005b] Zhang, Z.; Tsujimura, M.; Akutsu, J.; Sasaki, M.; Tajima, H.; Kawarabayasi, Y. Identification of an extremely thermostable enzyme with dual sugar-1-phosphate nucleotidylyltransferase activities from an acidothermophilic archaeon, Sulfolobus tokodaii strain 7 (2005), J. Biol. Chem., 280, 9698-9705 .